2-chloroethyl butyl sulfide
Mus musculus, Comparative Toxicogenomics Database, MeSH C061448

2-chloroethyl butyl sulfide results in increased activity of protein:
- G6pdx (PMID 2033642)
